MNXR133199: sphingomyelin phosphodiesterase

Reaction: H(+) (MNXM1) + phosphocholine (MNXM229) + 1-tetradecanoyl-sn-glycerol (MNXM62035) = 1-tetradecanoyl-sn-glycero-3-phosphocholine (MNXM60741) + H2O (WATER)
Mass and charge balanced.
EC numbers: 3.1.4.12 (sphingomyelin phosphodiesterase)

The same reaction in each source database:
- Rhea 40999: 1-tetradecanoyl-sn-glycero-3-phosphocholine + H2O = 1-tetradecanoyl-sn-glycerol + phosphocholine + H(+)
- SABIO-RK 7112: H2O + Myristoyllysophosphatidylcholine = Choline phosphate + Monomyristin
